A pathway in Caenorhabditis elegans.

Steps of the pathway:
- Primary RNA transcript leads to hnRNPs
- gut-2 -- snRNP Sm core complex

Also drawn, without a connecting line: ama-1; F43G9.5 (cfim-1); Y76B12C.7 (cpsf-1); cpf-1; tag-72; pab-3 (pabp-2); F09G2.4 (cpsf-2); cpf-2; spt-5; Y67H2A.1 (cpsf-3); CSTF2; cel-1; F59A2.4 (clpf-1); U1 snRNA; F43G6.5 (pap-3); rha-1; F11A10.8 (cpsf-4); suf-1; F37E3.1 (ncbp-1); rnp-7; uaf-1; NCBP2; rnp-2; rsp-3; rsp-1; C27H5.3 (fust-1); T08B2.5 (rbm-5); METTL3; SNRPB; snr-6; rsp-4; rsp-6; NSEP1; teg-1; snr-3; snr-5; SFRS3; SFRS9; SF4; him-1; snr-4; snr-7; SFRS5; snr-1; HNRPA1; Y73B6BL.33 (hrpf-2); HNRPA3P1; HNRPH2; HNRPA2B1; HNRPK; HNRPAB; C44B7.2 (hrpl-1); RNU2; HNRPC; C25A1.4 (sup-46); rsp-2; prp-17; sap-1 (mog-2); T08A11.2 (sftb-1); HNRPD; hrp-2 (hrpr-1); dnj-30; rnp-3; W03F9.10 (sftb-2); RBMX; prp-21; mog-1; prp-8; tag-203 (teg-4); F11A10.2 (repo-1); SF3B4; phf-5; T13H5.4 (prp-9); ptb-1; SF3B5; CLK1; Y55F3BR.1; dcr-1; tag-172 (madd-3); DDX20; CLK3; mog-5; CLK4; F56D2.6 (ddx-15); etr-1; Rnu6; U5 snRNA; eft-1 (eftu-2); U4 snRNA; prp-4 (prpf-4); mog-4; Y55F3AM.3 (rbm-39); SSFA1; TXNL4A; gut-2; NONO; C36B1.5 (prp-4); F08G12.2 (snrp-40.1); Y48B6A.3 (xrn-2); unc-75; Y59A8B.6 (prp-6); bath-43 (spop-1); CUGBP2; M03C11.7 (prp-3); PTBP2; FNBP3; F58B3.7 (rbm-17); Y113G7B.17 (prmt-1); lsm-7; HRMT1L1; SNRPN; SFRS10; PCBP2; nxf-1; rsp-7; SFRS14; F28C1.1; F47G9.1 (tmed-10); FUSIP1; rsr-1

Gene products (79): prp-8, fust-1, cpf-2, prp-3, prpf-4, prp-21, cpsf-1, ncbp-1, rsp-6, rsp-1, prp-17, cfim-1, snr-4, snr-6, repo-1, him-1, sftb-2, ddx-15, madd-3, hrpr-1, unc-75, nxf-1, clpf-1, mog-2, xrn-2, rsp-2, cpsf-2, rbm-5, sup-46, ama-1, Y55F3BR.1, rha-1, snr-5, F28C1.1, prp-9, rsp-3, sftb-1, snrp-40.1, rsp-4, rsr-1, etr-1, ptb-1, pabp-2, rbm-17, gut-2, pap-3, mog-4, hrpl-1, spop-1, eftu-2, tag-72, rnp-3, prmt-1, cel-1, spt-5, lsm-7, uaf-1, teg-1, dcr-1, rsp-7, prp-4, phf-5, mog-1, dnj-30, cpsf-4, prp-6, rnp-7, mog-5, rbm-39, snr-1, snr-7, tmed-10, snr-3, hrpf-2, cpsf-3, teg-4, suf-1, cpf-1, rnp-2

Pathway name: mRNA processing
Organism: Caenorhabditis elegans. WikiPathways WP123.
Classified as: spliceosome pathway

This process describes the conversion of precursor messenger RNA into mature messenger RNA (mRNA). The pre-mRNA molecule undergoes three main modifications. These modifications are 5' capping, 3' polyadenylation, and RNA splicing, which occur in the cell nucleus before the RNA is translated.

5' Capping: Capping of the pre-mRNA involves the addition of 7-methylguanosine (m7G) to the 5' end. The cap protects the 5' end of the primary RNA transcript from attack by ribonucleases that have specificity to the 3'5' phosphodiester bonds.

3' Processing: The pre-mRNA processing at the 3' end of the RNA molecule involves cleavage of its 3' end and then the addition of about 200 adenine residues to form a poly(A) tail. As the poly(A) tails is synthesised, it binds multiple copies of poly(A) binding protein, which protects the 3'end from ribonuclease digestion.

Splicing: RNA splicing is the process by which introns, regions of RNA that do not code for protein, are removed from the pre-mRNA and the remaining exons connected to re-form a single continuous molecule.

Description adapted from Wikipedia: http://en.wikipedia.org/wiki/Post-transcriptional_modification

Diagram labels: Note: New participating members shown at each step; mRNA Capping; Processing of Intron-Containing Pre-mRNA; mRNA splicing (major pathway); CF I; Poly(A)-binding protein II; Formation of the Spliceosomal E complex; CF II; Poly(A) polymerase alpha; Internal methylation of mRNA; U1 snRNP; U2AF; RNA helicase A; Cap Binding; Serine/Argenine Rich Proteins(SR); Additional Factors; Methylation of mRNA; snRNP Sm core complex; CstF; Poly(A)pb II; Poly(A) pol; Formation of pre-mRNPs; degraded; heterogeneous nuclear ribonucleoproteins; exon 1; exon 2; AAAAAAA; Spt5; Formation of the Spliceosomal A complex; YYYY; U2 snRNP; SR-proteins; U2 snRNPs; splicing factor SF3B; Rnmt (methyltransferase); CFI; iPo; splicing factor SF3A; RNA helicase; Polr2a; SF3b14b; Accessory Proteins; SR protein kinases; RNAi pathway; Formation of the Spliceosomal B complex; U4:U5:U6 tri-snRNP complex; U4 snRNP; U6 snRNP; U5 snRNP; pre-mRNA; mRNA splice site selection; Formation of the active Spliceosomal C complex; hnRNP regulators; Additional SR proteins; U4/U6; Putative Alternative Splicing; SR-binding sites; intron; Regulators; Formation of the Spliceosomal C complex; Regulation of; Alternative Splicing
Notes on components:
- U1 snRNA: GenBank sequence: J00645
- SF4: inferred from: SURP 2, G patch protein, UniProt:O60378
- RNU2: GenBank sequence: K00027
- SFRS9: PMID: 12738786, PMID: 12024014 (associated with hnRNP A1 splicing)
- rsp-3: Antagonist splicing factor
- U4 snRNA: GenBank sequence: M10328, M18004
- Rnu6: GenBank sequence: M10329
- rsp-7: PMID: 14559993. SRrp86 is a unique member of the SR protein superfamily containing one RNA recognition motif and two serine-arginine (SR)-rich domains separated by an unusual glutamic acid-lysine (EK)-rich region. Previously, we showed that SRrp86 could regulate alternative splicing by both positively and negatively modulating the activity of other SR proteins and that the unique EK domain could inhibit both constitutive and alternative splicing. These functions were most consistent with the model in which SRrp86 functions by interacting with and thereby modulating the activity of target proteins. To identify the specific proteins that interact with SRrp86, we used a yeast two-hybrid library screen and immunoprecipitation coupled to mass spectrometry. We show that SRrp86 interacts with all of the core SR proteins, as well as a subset of other splicing regulatory proteins, including SAF-B, hnRNP G, YB-1, and p72. In contrast to previous results that showed activation of SRp20 by SRrp86, we now show that SAF-B, hnRNP G, and 9G8 all antagonize the activity of SRrp86. Overall, we conclude that not only does SRrp86 regulate SR protein activity but that it is, in turn, regulated by other splicing factors to control alternative splice site selection.
- U5 snRNA: GenBank sequence: AB021173
References:
- Zahler, A. M. (2012) Pre-mRNA splicing and its regulation in Caenorhabditis elegans WormBook, ed. The C. elegans Research Community, WormBook, doi/10.1895/wormbook.1.31.2. DOI 10.1895/wormbook.1.31.2